Causal activity model. Organism: Mus musculus.

1. activity of Hmga1 [PMID 32123163]
   occurs in: cardiac muscle cell [PMID 32123163]
   is causally upstream of or within inflammatory cell apoptotic process [PMID 32123163]

2. activity of Hmga1 [PMID 32123163]
   occurs in: cardiac muscle cell [PMID 32123163]
   is causally upstream of or within inflammatory response [PMID 32123163]

3. activity of Hmga1 [PMID 32123163]
   is causally upstream of or within heart development [PMID 32123163]

4. activity of Hmga1 [PMID 32123163]
   is causally upstream of or within response to glucose [PMID 32123163]

5. activity of Hmga1 [PMID 32123163]
   is causally upstream of or within gene expression [PMID 32123163]

6. activity of Hmga1 [PMID 32123163]
   is causally upstream of or within autophagy [PMID 32123163]

Gene products: Hmga1

Model: Hmga1 mouse PMID:32123163